Organism: Homo sapiens

Regulation collected from pathway and interaction resources:
1. VPS18 (Vacuolar protein sorting-associated protein 18 homolog) inhibits [this gene product] [SIGNOR; PMID 16996030]
2. Monoubiquitination at Lys258 by VPS18 [SIGNOR; PMID 16996030]
3. Binding partners, no direction known: ARF1 [BioGRID, HINT, HPRD, Lit-BM-17, SPIKE, Wang; PMID 28100775, 10747089, 11301005, 11950392]; ARF3 [HINT, Lit-BM-17; PMID 10749927, 12221117]; CLTC [HPRD, SPIKE; PMID 11301005]; [this gene product] [HINT, HPRD; PMID 10814529, 11859375, 12032548, 14638859, 15701688, 15966896]; HGS [DOMINO, SPIKE; PMID 15611048]; IGF2R [DOMINO, HINT, HPRD, IntAct, Lit-BM-17, SPIKE; PMID 11387475, 16977309, 11859375, 12032548, 16135791, 37100772, 11390366, 12060753, 14567678]; M6PR [DOMINO, HINT, HPRD, Lit-BM-17, SPIKE; PMID 11387475, 11859375]; PACS1 [BioGRID, DOMINO, HPRD, SPIKE; PMID 37141437, 16977309]; RABEP1 [HINT, HPRD, IntAct, Lit-BM-17, SPIKE; PMID 12505986, 12858162, 14665628, 16473621, 37100772, 17145710]; RNF11 [HPRD, SPIKE; PMID 15231748]; RPS27A [HPRD, SPIKE; PMID 15039775, 17145710]; TSG101 [HPRD, SPIKE; PMID 15039775, 17145710]; UBC [BioGRID, HINT, Lit-BM-17; PMID 15494413, 20484053, 14660606, 15701688, 15966896, 16135791, 16497223, 17116753, 28190767]

Intercellular roles and location: intracellular, receptor

Target: GGA3
Identifier: Q9NZ52
Protein name: ADP-ribosylation factor-binding protein GGA3